DO enrichment analysis and KEGG pathway
The clinical value and potential molecular mechanism of the downregulation of MAOA in hepatocellular carcinoma tissues. Yu‐Yan Pang, et al. Cancer Med. 2020 Nov;9(21):8004-8019. PMC7643659, FIGURE 6

DO enrichment analysis and KEGG pathway. A, DO and (B) KEGG emap plot of the 597 intersection genes from MAOA positively related co‐expressed genes (CEGs) and downregulated differentially expressed genes (DEGs). (C) DO and (D) KEGG emap plot of the 184 intersection genes of MAOA negatively related CEGs and upregulated DEGs. DO, Disease Ontology. KEGG, the Kyoto Encyclopedia of Genes and Genomes

Text mining of the figure suggests these Homo sapiens genes: PPARA, PPARG, PPARD, NELFCD, CD79A
